ps_BS (cpd29687) in ModelSEED biochemistry

BiGG ps_EC, ps_HP, ps_SA

Formed in:
- L-Serine + cdpdag_BS <=> CMP + H+ + ps_BS (rxn30097)
- L-Serine + 0.01 cdpdag_BS <=> CMP + H+ + 0.01 ps_BS (rxn39089)
Consumed in:
- H+ + ps_BS <=> CO2 + psetha_BS (rxn30191)
- H+ + 0.01 ps_BS <=> CO2 + 0.01 psetha_BS (rxn30425)